Automatic matches of the figure's words to Homo sapiens gene names (unchecked): CYP2R1, CYP24A1, CYP27B1, FGF23, PTH, VDR

Caption: Schematic view of vitamin D (VD) signaling pathway mediated VD receptor (VDR). Active form of VD is biosynthesized from precursors taken from diet as well as endogenously generated cholesterol metabolites, and catabolized by P450 enzymes depicted in the figure. The key conversion into the active form of VD is conducted by cytochrome P450 (CYP)27B1, and the major catabolizing enzyme is CYP24A1. Active form of VD exerts biological action through gene regulation operated by VDR. Genetic mutations deficient of CYP27B1 and VDR function are causal hereditary rickets, similar to rachitic abnormality seen in rickets by nutritious deficiency of VD. Organs related with VD action are illustrated. UVB, ultraviolet B; 25(OH)D3, 25-hydroxy-vitamin D3; FGF23, fibroblast growth factor 23; PTH, parathyroid hormone; VDDR, vitamin D-dependent rickets; RXR, retinoid X receptor; VDR, vitamin D receptor; VDRE, vitamin D response element
Paper: Advances in the Administration of Vitamin D Analogues to Support Bone Health and Treat Chronic Diseases. Yoshiaki Kanemoto, et al. J Bone Metab. 2023 Aug;30(3). PMC10509026, F1
Pathway figure: Schematic view of vitamin D (VD) signaling pathway mediated VD receptor (VDR)
